Pathway: 7,8-dihydroneopterin triphosphate biosynthesis
Organism: Streptococcus pneumoniae (strain JJA)

Class: Cofactor biosynthesis

Sub-pathway: 7,8-dihydroneopterin triphosphate from GTP
Step 1 of 1: GTP cyclohydrolase 1, gene folE (SPJ_0300), UniProt C1CC81, EC 3.5.4.16
  GTP + H2O = 7,8-dihydroneopterin 3'-triphosphate + formate + H(+) [RHEA:17473]
  Evidence for the pathway: by sequence model
